Organism: Homo sapiens

Steps in order:

1. adenosine + phosphate ↔ alpha-D-ribose-1-phosphate + adenine
phosphate + adenosine <=> adenine + alpha-D-ribose-1-phosphate
Compartment: cytosol
EC 2.4.2.1
Next: step 2

2. 5-phospho-alpha-D-ribose 1-diphosphate + adenine → AMP + diphosphate
5-phospho-alpha-D-ribose 1-diphosphate + adenine -> diphosphate + AMP
Compartment: cytosol
Catalysed by: APRT (EC 2.4.2.7)

Participating genes (1): APRT

These steps make up the pathway: adenine and adenosine salvage I
HumanCyc (Pathway Commons 12) P121-PWY

Adenosine nucleotides can be synthesized de novo. In that route AMP (AMP) is synthesized via IMP (IMP) and adenylosucc , which is converted to AMP by the action of asl-monomer (see pwy-6126). Note that the free base adenine or the ribonucleoside adenosine are not produced via the de novo pathway. Many organisms can also recycle adenosine nucleotides by a combination of degradation and salvage pathways. The degradation pathways are responsible for the conversion of the nucleotides to the nucleoside (adenosine) and free base form (adenine), and further degradation to compounds that can be catabolized to basic building blocks (for example, see adenosine nucleotides degradation II). However, both adenosine and adenine can be salvaged by certain enzymes, and be converted back to nucleotide form. The enzyme purine phosphorylase (DeoD) (EC 2.4.2.1) cleaves adenosine to adenine and alpha-D-ribose-1-phosphate, while a second enzyme, such as adenpribosyltran-cplx, can utilize 5-phospho-alpha-D-ribose 1-diphosphate to convert the free base to the mononucleotide AMP. Other routes from adenosine to AMP are described in pwy-6605 and adenine and adenosine salvage VI. Either of these routes enables the organism to salvage the degradation products of adenosine nucleotides, and recycle them back to nucleotide form.
Evidence (PubMed): 412851